12,13-dihydrochelerythrine (cpd33219) in ModelSEED biochemistry

formula C21H19NO4, charge 0, mass 349.385; SMILES COc1ccc2c(c1OC)CN(C)c1c-2ccc2cc3c(cc12)OCO3; InChIKey ALZAZMCIBRHMFF-UHFFFAOYSA-N

Synonyms: dihydrochelerythrine

MetaCyc CPD-16781

Formed in:
- 6-hydroxy-allocryptopine => 2 H2O + 12,13-dihydrochelerythrine (rxn42996)
- Chelerythrine + NADH-P-OR-NOP <=> NAD-P-OR-NOP + 12,13-dihydrochelerythrine (rxn46349)
Consumed in:
- O2 + H+ + 12,13-dihydrochelerythrine => H2O2 + Chelerythrine (rxn40748, EC 1.5.3.12)